Pathway figure: Overview of RNA-sensing pathway
Paper: Induction and Suppression of Innate Antiviral Responses by Hepatitis A Virus. Xin Cao, et al. Front Microbiol. 2018;9:1865. PMC6107850, F1
Text mining of the figure suggests these Homo sapiens genes: DDX6, TLR3, DHX36, MAVS, DDX60, DDX21, DDX1, TBK1, IRF3, IRF7, DHX15, NLRP3, TANK

Caption: The overview of RNA-sensing pathway. TLR3 senses dsRNA and utilizes the adaptor TRIF to activate IRF3 and NF-κB. Upon recognition of dsRNA, RLRs are recruited by the adaptor MAVS located on the outer membrane of the mitochondria, leading to the activation of several transcription factors including IRF3, IRF7, and NF-κB. DExD/H-Box helicases other than the RLRs and some RNA-binding proteins have emerged as important for innate immune signaling and control of virus infection. DDX1-DDX21-DHX36 forms a complex with TRIF. DDX3 has been shown to associate with RIG-I, MDA5, and MAVS. DDX60 has been shown to bind RIG-I, whereas DHX9 has been shown to interact with MAVS. DHX33 has also been shown to bind MAVS, as well as the NLR NLRP3, to induce inflammasome assembly. DHX15 may serve as a sensor for viral RNA in the cytosol to signal NLRP6-mediated interferon responses in a MAVS-dependent manner, independent of inflammasome formation.
